ADAMTS9 (Homo sapiens): relations recorded in Comparative Toxicogenomics Database
Gene-to-gene relations here were derived automatically, often by joining two papers through a shared chemical. They need not mean that one gene acts on the other.

ADAMTS9 has its expression controlled by INS [PMID 28628672]; NOG [PMID 27188386]; TP53 [PMID 15016801].
ADAMTS9 is affected by 1,1,1-Trichloro-2-(o-chlorophenyl)-2-(p-chlorophenyl)ethane [PMID 19371625]; 17alpha-ethynylestradiol [PMID 18936297]; 17beta-estradiol [PMID 20660070, 21185374, 31614463]; 2,3,7,8-tetrachlorodibenzodioxine [PMID 20106945, 22298810, 29673856, 34747641]; 3,4-dichloroaniline [PMID 24172598]; 3-isobutyl-1-methyl-7H-xanthine [PMID 28628672]; 4,4'-sulfonyldiphenol [PMID 31601247]; 5-fluorouracil; CGP 52608 [PMID 28238834]; Chitosamine [PMID 19909832]; Glucosamine [PMID 19909832]; N-nitrosodiethylamine [PMID 21527772]; Silver [PMID 26551752, 27131904]; aflatoxin B1 [PMID 22100608]; all-trans-retinoic acid [PMID 23724009]; aristolochic acid A [PMID 33212167]; benzo[a]pyrene [PMID 20106945, 21569818, 22610609, 27901495]; bisphenol A [PMID 19371625, 28628672, 30816183, 30951980, 37105096]; cadmium atom [PMID 29741670]; calcitriol [PMID 26485663]; crocidolite asbestos [PMID 25757056]; cytarabine [PMID 21198554]; dexamethasone [PMID 25047013, 28628672]; diethylstilbestrol [PMID 19371625]; dioxygen [PMID 26516004].
ADAMTS9 is affected by diuron [PMID 24172598]; dorsomorphin [PMID 27188386]; doxorubicin [PMID 29803840]; entinostat [PMID 26272509, 27188386]; genistein [PMID 19371625]; hydrogen peroxide [PMID 21179406]; hydroquinone O-beta-D-glucopyranoside [PMID 17103032]; indometacin [PMID 28628672]; nickel atom [PMID 25583101]; octadecanoic acid [PMID 32347412]; paracetamol [PMID 21420995, 22230336, 29067470, 33387578]; progesterone [PMID 20660070, 21540246]; silicon dioxide [PMID 34973136]; sodium arsenite [PMID 28589171, 29301061]; sunitinib [PMID 31533062]; thapsigargin [PMID 22378314]; trichostatin A [PMID 24935251, 26272509, 27188386]; tunicamycin [PMID 22378314]; valproic acid [PMID 23179753, 26272509, 27188386]; vorinostat [PMID 27188386]; zearalenone [PMID 19371625]; zoledronic acid [PMID 24714768].
ADAMTS9 is in a complex with RORA.